Anti-fibrotic Effect of Saturated Fatty Acids via Endoplasmic Reticulum Stress Response in Rat Pancreatic Stellate Cells
Anti-fibrotic Effect of Saturated Fatty Acids via Endoplasmic Reticulum Stress Response in Rat Pancreatic Stellate Cells. Lingaku Lee, et al. Pancreas. ;46(3):385-394. PMC5303125, F4

ER stress responses are chronically activated in both quiescent and activated PSCs. Under ER stress-free conditions, the PERK pathway plays adaptive roles such as attenuating protein synthesis, which is essential for cell survival. However, in response to excessive ER stress induced by Tg or PA, activation of the PERK pathway upregulates ATF-mediated CHOP, leading to PSC apoptosis.

Automatic matches of the figure's words to Homo sapiens gene names (unchecked): ATF4, EIF2AK3, DDIT3
